# CadR-PbrR regulon

Organism: Pseudomonas fluorescens Pf-5
Source: RegPrecise 3
Regulator type: Transcription factor
Regulation mode: activator
Size: 2 genes in 1 operons
Method: comparative genomics reconstruction; positions are relative to the first gene's start codon

Regulated operons:
- czcR-PF00512. Site: ACCCTATAGCTACTACAGACT at -71 (score 5.8). Genes: czcR (PFL_3147): DNA-binding heavy metal response regulator; PF00512 (PFL_3148): Heavy metal sensor histidine kinase.

Biological process: Lead resistance; Cadmium resistance
Effector: Lead ion, (Pb2+); Cadmium, ion (Cd2+)
Regulator family: MerR
Regulator locus tag: PFL_5893
Regulog: CadR-PbrR - Pseudomonadaceae
